Text mining of the figure suggests these Homo sapiens genes: TLR7, TLR9, IFNAR1, IFNAR2, TYK2, JAK1, TLR3, CGAS, TBK1, IRF9

Caption: Origins and intracellular sensors of self-nucleic acids promoting the IFN-I signaling pathway. During cellular stress, self-derived nucleic acids (DNA or RNA) are released from damaged mitochondria and the nucleus, consequently accumulating in the cytosol. In addition, extracellular nucleic acids liberated from neighboring dying or damaged cells are internalized by endocytosis. These intracellular (cytosolic or endosomal) nucleic acids are recognized by diverse intracellular nucleic acid sensors, triggering the activation of the signaling pathways that produce IFN-I and proinflammatory cytokines. Specifically, sensors for endosomal nucleic acids include TLR3 (for double-stranded DNA), TLR7 (for single-stranded RNA), and TLR9 (for single-stranded DNA). Cytosolic double-stranded RNA is detected by RIG-I or MDA5, while cytosolic double-stranded DNA is recognized by members of the cGAS-STING pathway. Activation of these intracellular nucleic acid sensors stimulates TBK1 activation, prompting the translocation of IRFs and NF-kB into the nucleus. There, they orchestrate the expression of IFN-I and proinflammatory cytokine genes. Subsequently, binding of IFN-I to IFNAR1/IFNAR2 triggers the activation of the JAK-STAT pathway, culminating in the induction of ISGs. This cascade of events illustrates the intricate molecular mechanisms involved in the recognition of self-nucleic acids, the subsequent activation of signaling pathways leading to the expression and secretion of IFN-I and proinflammatory cytokines, and the subsequent induction of ISGs via the JAK-STAT pathway. This figure was created with BioRender.com. IFN-I, type I interferons; TLR, toll-like receptor; RIG-I, retinoic acid-inducible gene I; MDA5, melanoma differentiation-associated protein 5; cGAS, cyclic GMP-AMP (cGAMP) synthase; STING, stimulator of interferon genes; TBK1, TANK-binding kinase 1; IFNAR, type I interferon receptor; ISGs, interferon-stimulated genes
Paper: Type I IFN in Glomerular Disease: Scarring beyond the STING. Alexis Paulina Jimenez-Uribe, et al. Int J Mol Sci. 2024 Mar;25(5). PMC10931919, F1
Pathway figure: Origins and intracellular sensors of self-nucleic acids promoting the IFN-I signaling pathway
